Pathway figure: Gut Microbiota in Lung Cancer: From Carcinogenesis to Immunotherapy
Paper: The Role of Gut Microbiota in Lung Cancer: From Carcinogenesis to Immunotherapy. Xiangjun Liu, et al. Front Oncol. 2021;11:720842. PMC8417127, F2
Text mining of the figure suggests these Homo sapiens genes: CCL20, CCR6, ICAM1
Text mining of the figure suggests these Mus musculus genes: Ccl20, Ccr6, ag, ba

Caption: Gut dysbiosis regulates lung inflammation and immunity. (1) Gut dysbiosis causes damage to the intestinal mucosal barrier, invading gut bacteria and metabolites affect the host’s inflammation and immunity locally and systematically which in turn leads to the carcinogensis of lung cancer. Bile acid (BA) stimulates inflammatory markers such as IL-1β、IL-6 and IL-8 in the lung. (2) 12,13-diHOME decreases the number of regulatory T (Treg) cells in the lungs resulting in a reduced anti-inflammatory effect. (3) Bacteria-derived antigens activates TLR4 in the intestine immune cells, which increases the level of IL-1β in peripheral circulation that activates NF-κB pathway, leading to pulmonary inflammation. (4) SFB-induced gut Th17 cells are preferentially recruited to lung due to robust expression in the lung of CCL20. (5) Gut dysbiosis leads to a decrease in the expression of ICAM-1, which decreases the number of activated and effective CD8+ T cells in tumors.
